Reaction: vindoline + catharanthine = 2 H(+) + 3',4'-Anhydrovinblastine
Mass and charge balanced.
Compounds:
- vindoline (MNXM1108081; chebi:57753), C25H33N2O6, charge 1, SMILES CC[C@]12C=CC[NH+]3CC[C@@]4(C5=C(C=C(OC)C=C5)N(C)[C@H]4[C@@](O)(C(=O)OC)[C@@H]1OC(C)=O)[C@@H]32
- catharanthine (MNXM738262; chebi:142675), C21H25N2O2, charge 1, SMILES CCC1=C[C@@H]2C[NH+]3CCC4=C(NC5=CC=CC=C54)[C@@](C(=O)OC)(C2)[C@@H]13
- H(+) (MNXM1; mnx:PROTON), H, charge 1, SMILES [H+]
- 3',4'-Anhydrovinblastine (MNXM731012; chebi:1322), C46H56N4O8, charge 0, SMILES CCC1=C[C@H]2CN(CCC3=C(NC4=CC=CC=C43)[C@@](C(=O)OC)(C3=CC4=C(C=C3OC)N(C)[C@H]3[C@@](O)(C(=O)OC)[C@H](OC(C)=O)[C@]5(CC)C=CCN6CC[C@]43[C@@H]65)C2)C1

The same reaction in each source database:
- KEGG: Vindoline + Catharanthine <=> 3',4'-Anhydrovinblastine
- ModelSEED: Vindoline + Catharanthine = 3',4'-Anhydrovinblastine
- ModelSEED: Vindoline + Catharanthine = alpha-3',4'-anhydrovinblastine

Names: R05858; RXN-8201.c; RXN-8201.v

Source identifiers: KEGG R05858, ModelSEED rxn04089, ModelSEED rxn24682, ModelSEED rxn24683
MetaNetX MNXR149386
